Organism: Cereibacter sphaeroides (strain KD131 / KCTC 12085) (Rhodobacter sphaeroides)

Sub-pathway: biotin from 7,8-diaminononanoate
Step 2 of 2: Biotin synthase, gene bioB (RSKD131_0234), UniProt B9KM96, EC 2.8.1.6
  (4R,5S)-dethiobiotin + (sulfur carrier)-SH + 2 reduced [2Fe-2S]-[ferredoxin] + 2 S-adenosyl-L-methionine = (sulfur carrier)-H + biotin + 2 5'-deoxyadenosine + 2 L-methionine + 2 oxidized [2Fe-2S]-[ferredoxin] [RHEA:22060]
  Cofactors: [4Fe-4S] cluster, [2Fe-2S] cluster
  Evidence for the pathway: by sequence model

Pathway: biotin biosynthesis (cofactor biosynthesis) in Cereibacter sphaeroides (strain KD131 / KCTC 12085) (Rhodobacter sphaeroides).
